A human disease entry

## Genes
  PIEZO2 (piezo type mechanosensitive ion channel component 2)

The disease described above: Marden-Walker syndrome
KEGG disease H03031
Category: Congenital malformation

Marden-Walker syndrome (MWKS) is a very rare disorder characterized by joint contractures, cleft palate, blepharophimosis, immobile facies, diminished muscular bulk, developmental delay, and hindbrain malformations. It has been reported that mutations in PIEZO2 cause this syndrome. PIEZO2 encodes a widely expressed stretch-activated ion channel.

## Classification
  Human diseases in ICD-11 classification > 20 Developmental anomalies > Multiple developmental anomalies or syndromes > LD26  Syndromes with limb anomalies as a major feature

## Cross-references
  ICD-11: LD26.41
  MeSH: C535910
  OMIM: 248700

## References
  McMillin MJ et al. Mutations in PIEZO2 cause Gordon syndrome, Marden-Walker syndrome, and distal arthrogryposis type 5. Am J Hum Genet 94:734-44 (2014) doi:10.1016/j.ajhg.2014.03.015
  Seidahmed MZ et al. Confirming the involvement of PIEZO2 in the etiology of Marden-Walker syndrome. Am J Med Genet A 185:945-948 (2021) doi:10.1002/ajmg.a.62052
  Ramer JC et al. Marden-Walker phenotype: spectrum of variability in three infants. Am J Med Genet 45:285-91 (1993) PMID:7679543
